DUSP16: innate immunity interactions
Curated in InnateDB. Organism: Homo sapiens.

ARRB2 physically interacts with DUSP16 (physical interaction). pull down, kidney cell line, PMID 15888437
DUSP16 interacts with MAPK14 (physical association). anti tag coimmunoprecipitation, PMID 11489891; affinity chromatography technology, PMID 11489891; affinity chromatography technology, PMID 11359773
DUSP16 physically interacts with MAPK14 (physical interaction). anti tag coimmunoprecipitation, fibroblast, kidney, PMID 11489891; anti tag coimmunoprecipitation, fibroblast, kidney, PMID 11359773; anti tag coimmunoprecipitation, fibroblast, kidney cell line, PMID 12794087; two hybrid, PMID 20936779; pull down, PMID 11359773
DUSP16 physically interacts with MAPK8 (physical interaction). anti tag coimmunoprecipitation, fibroblast, kidney, PMID 11489891; anti tag coimmunoprecipitation, fibroblast, kidney cell line, PMID 11359773
DUSP16 physically interacts with MAPK8IP1 (physical interaction). anti tag coimmunoprecipitation, fibroblast, kidney, PMID 12524447; pull down, PMID 12524447
DUSP16 physically interacts with MAPK9 (physical interaction). anti tag coimmunoprecipitation, fibroblast, embryonic fibroblast cell line, PMID 11359773; gst pull down, fibroblast, kidney cell line, PMID 14699111
MAPK1 interacts with DUSP16 (physical association). anti tag coimmunoprecipitation, PMID 11489891; affinity chromatography technology, PMID 11489891
MAPK1 physically interacts with DUSP16 (physical interaction). anti tag coimmunoprecipitation, fibroblast, kidney, PMID 11489891; anti tag coimmunoprecipitation, fibroblast, kidney cell line, PMID 11359773
MAPK8 interacts with DUSP16 (physical association). anti tag coimmunoprecipitation, PMID 11489891; affinity chromatography technology, PMID 11489891